YhcF regulon
Lactobacillus delbrueckii subsp. bulgaricus ATCC BAA-365, RegPrecise 3

Biological process: Multidrug resistance; Multidrug efflux
Regulator family: GntR/Others
Regulator locus tag: LBUL_1563
Regulog: YhcF - Lactobacillaceae
Regulator type: Transcription factor
Size: 7 genes in 3 operons
Method: comparative genomics reconstruction; positions are relative to the first gene's start codon

Regulated operons:
- yhcF-yhcG-yhcI. Site: AGTGTATTAGGTAACTAGTACAGT at -38 (score 6.4). Genes: yhcF (LBUL_1563): Transcriptional regulator, GntR family; yhcG (LBUL_1562): ABC-type multidrug transport system, ATPase component; yhcI (LBUL_1561): ABC-type multidrug transport system, permease component.
- ytsC-ytsB. Site: GGTGTATTACAACGGTAATACACC at -45 (score 4.4). Genes: ytsC (LBUL_0989): Putative antimicrobial peptide ABC exporter, ATP-binding subunit; ytsB (LBUL_0990): ABC-type antimicrobial peptide transport system, permease component.
- ytsC-ytsB. Site: GGTGTATTACAACGGTAATACACC at -45 (score 4.4). Genes: ytsC (LBUL_1019): Putative antimicrobial peptide ABC exporter, ATP-binding subunit; ytsB (LBUL_1018): ABC-type antimicrobial peptide transport system, permease component.
